Reaction: GDPmannose + n Mannan <-> GDP + n+1 Mannan (SABIO-RK)
Pathways: Fructose and mannose metabolism; Metabolic pathways
KEGG Reaction: R00887